Pathway figure: Monolignol biosynthetic pathway in dicotyledonous angiosperms
Paper: Characterization of Developmental- and Stress-Mediated Expression of Cinnamoyl-CoA Reductase in Kenaf (Hibiscus cannabinus L.). Ritesh Ghosh, et al. ScientificWorldJournal. 2014;2014:601845. PMC3958759, F1

Caption: Monolignol biosynthetic pathway in dicotyledonous angiosperms. PAL, phenylalanine ammonia-lyase; C4H, cinnamate 4-hydroxylase; 4CL, 4-coumarate: CoA ligase; HCT, p-hydroxycinnamoyl-CoA: quinate shikimate p-hydroxycinnamoyltransferase; C3H, p-coumarate 3-hydroxylase; CCoAOMT, caffeoyl-CoA O-methyltransferase; CCR, cinnamoyl-CoA reductase; CAD, cinnamyl alcohol dehydrogenase; COMT, caffeic acid O-methyltransferase; F5H, ferulate 5-hydroxylase. Modified from Godfrey Neutelings (2011) [].
